THRA (thyroid hormone receptor, alpha)
Signalling relations curated in SPIKE. Organism: Homo sapiens.

- Upstream: CAK activates (+) THRA by phosphorylation [Compe 2007, PMID 17952069] [Le May 2010, PMID 20725631]
- Interacts with: PML (IP) [PMID 16189514]; NCOR2 [PMID 11259580]; MED1 [PMID 16799563]; MED21 (IP) [PMID 16189514]; MED8 (Y2H) [PMID 17145710]; MED17 (Y2H) [PMID 17145710]; COPS2 (IP) [PMID 16189514]; MEF2A (IP) [PMID 16189514]; RXRB (IP) [PMID 16189514]; MED29 (Y2H) [PMID 17145710]; NCOA6 (Y2H) [PMID 10866662, 17145710]; CDK7 (IP) [PMID 16189514]; RXRA (IP) [PMID 16189514]; TDG (IP) [PMID 16189514]; NR2F2 [PMID 7479078]; FUS (IP) [PMID 16713569]